Cyclic AMP-dependent transcription factor ATF-1 (gene ATF1, UniProt Q08DA8, BMDBP01989)

Organism: Bos taurus
Type: enzyme
General function: Involved in protein dimerization activity
Specific function: This protein binds the cAMP response element (CRE) (consensus: 5'-GTGACGT[AC][AG]-3'), a sequence present in many viral and cellular promoters. Mediates PKA-induced stimulation of CRE-reporter genes. Represses the expression of FTH1 and other antioxidant detoxification genes. Triggers cell proliferation and transformation (By similarity).

Pathways
TNF/Stress Related Signaling (SMP0100483)

Associated metabolites
Cyclic AMP